Pathway figure: Bioinformatics-aided identification, characterization and applications of mushroom linalool synthases
Paper: Bioinformatics-aided identification, characterization and applications of mushroom linalool synthases. Congqiang Zhang, et al. Commun Biol. 2021;4:223. PMC7890063, F1

Caption: Linalool is a monoterpene alcohol (C10), produced from geranyl pyrophosphate (GPP). Nerolidol is a sesquiterpene alcohol (C15), produced from farnesyl pyrophosphate (FPP).
